# glucan endo-1,6-beta-glucosidase
KEGG ortholog K22276
Symbol: NEG1
EC: 3.2.1.75

## Functional classification
  KEGG Orthology (KO) > Not Included in Pathway or Brite > Unclassified: metabolism > Enzymes with EC numbers
  Enzymes > 3. Hydrolases > 3.2  Glycosylases > 3.2.1  Glycosidases, i.e. enzymes that hydrolyse O- and S-glycosyl compounds > 3.2.1.75  glucan endo-1,6-beta-glucosidase

## Cross-references
  GO: 0046557
  CAZy: GH30

## References
  Boisrame A and Gaillardin C. Heterologous expression and characterization of a beta-1,6-glucanase from Aspergillus fumigatus. Appl Microbiol Biotechnol 82:663-9 (2009) doi:10.1007/s00253-008-1780-z
